MNXR160217: 3-hydroxy-2,4-pentadione 5-phosphate thiolase

Reaction: 3-hydroxy-5-phosphonooxypentane-2,4-dione (MNXM1092878) + CoA (MNXM727276) = acetyl-CoA (MNXM1104266) + dihydroxyacetone phosphate (MNXM77)
Not balanced or not checked.
Compounds:
- 3-hydroxy-5-phosphonooxypentane-2,4-dione (MNXM1092878; biggM:dhptdd)
- CoA (MNXM727276; chebi:57287), C21H32N7O16P3S, charge -4, SMILES CC(C)(COP(=O)([O-])OP(=O)([O-])OC[C@H]1O[C@@H](N2C=NC3=C2N=CN=C3N)[C@H](O)[C@@H]1OP(=O)([O-])[O-])[C@@H](O)C(=O)NCCC(=O)NCCS
- acetyl-CoA (MNXM1104266; chebi:57288), C23H34N7O17P3S, charge -4, SMILES CC(=O)SCCNC(=O)CCNC(=O)[C@H](O)C(C)(C)COP(=O)([O-])OP(=O)([O-])OC[C@H]1O[C@@H](N2C=NC3=C2N=CN=C3N)[C@H](O)[C@@H]1OP(=O)([O-])[O-]
- dihydroxyacetone phosphate (MNXM77; chebi:57642), C3H5O6P, charge -2, SMILES O=C(CO)COP(=O)([O-])[O-]

The same reaction in each source database:
- BiGG PAI2T (3-hydroxy-2,4-pentadione 5-phosphate thiolase): Acetyl-CoA + Dihydroxyacetone phosphate = Coenzyme A + 3-hydroxy-5-phosphonooxypentane-2,4-dione
